EC 3.2.1.151: xyloglucan-specific endo-beta-1,4-glucanase (BRENDA) (part 3 of 5)
Reaction: xyloglucan + H2O = xyloglucan oligosaccharides

Ariza, A.; Ekloef, J.M.; Spadiut, O.; Offen, W.A.; Roberts, S.M.; Besenmatter, W.; Friis, E.P.; Skjot, M.; Wilson, K.S.; Brumer, H.; Davies, G. Structure and activity of Paenibacillus polymyxa xyloglucanase from glycoside hydrolase family 44 (2011), J. Biol. Chem., 286, 33890-33900.
Organisms: Paenibacillus polymyxa
Substrates and products: 2-chloro-4-nitrophenyl Glcbeta(1->4)Glcbeta(1->4)Glcbeta + H2O -> 2-chloro-4-nitrophenol + Glcbeta(1->4)Glcbeta(1->4)Glcbeta (3.8% activity compared to 2-chloro-4-nitrophenyl-Glcbeta(1->4)Glcbeta(1->4)Glcbeta(1->4)Glcbeta); 2-chloro-4-nitrophenyl Glcbeta(1->4)Glcbeta(1->4)Glcbeta(1->4)Glcbeta + H2O -> 2-chloro-4-nitrophenol + Glcbeta(1->4)Glcbeta(1->4)Glcbeta(1->4)Glcbeta (100% activity); 2-chloro-4-nitrophenyl Glcbeta(1->4)Glcbeta(1->4)Glcbeta(1->4)Glcbeta + H2O -> ?; 2-chloro-4-nitrophenyl Xylalpha(1->6)Glcbeta(1->4)[Galbeta(1->2)Xylalpha(1->6)]Glcbeta(1->4)[Galbeta(1->2)Xylalpha(1->6)]Glcbeta(1->4)Glcbeta + H2O -> 2-chloro-4-nitrophenol + ? (1.3% activity compared to 2-chloro-4-nitrophenyl-Glcbeta(1->4)Glcbeta(1->4)Glcbeta(1->4)Glcbeta); 2-chloro-4-nitrophenyl Xylalpha(1->6)Glcbeta(1->4)[Galbeta(1->2)Xylalpha(1->6)]Glcbeta(1->4)[Galbeta(1->2)Xylalpha(1->6)]Glcbeta(1->4)Glcbeta + H2O -> ?; 2-chloro-4-nitrophenyl Xylalpha(1->6)Glcbeta(1->4)[Xylalpha(1->6)]Glcbeta(1->4)[Xylalpha(1->6)]Glcbeta(1->4)Glcbeta + H2O -> 2-chloro-4-nitrophenol + ? (19.4% activity compared to 2-chloro-4-nitrophenyl-Glcbeta(1->4)Glcbeta(1->4)Glcbeta(1->4)Glcbeta); barley beta-glucan + H2O -> ? (87% activity compared to tamarind xyloglucan); carboxymethylcellulose + H2O -> ? (high activity); carob galactomannan + H2O -> ? (4% activity compared to tamarind xyloglucan); cellohexaose + H2O -> ?; cellopentaose + H2O -> ?; cellotetraose + H2O -> ?; Glcbeta(1->4)[Xylalpha(1->6)Glcbeta(1->4)[Xylalpha(1->6)]Glcbeta(1->4)Glcbeta(1->4)[Xylalpha(1->6)]Glcbeta(1->4)[Xylalpha(1->6)]Glcbeta(1->4)[Xylalpha(1->6)]Glcbeta(1->4)Glcbeta + H2O -> ?; hydroxyethyl cellulose + H2O -> ? (65% activity compared to tamarind xyloglucan); no activity with 2-chloro-4-nitrophenyl Glcbeta(1->4)Glcbeta, cellotriose, and cellobiose; the enzyme demonstrates a broad substrate specificity for polysaccharides containing beta-1,4 linkages and displays an unusual specificity on defined xyloglucan oligosaccharides, cleaving the XXXG-XXXG repeat into XXX and GXXXG; tamarind xyloglucan + H2O -> ? (highest activity (100%)); wheat arabinoxylan + H2O -> ? (15% activity compared to tamarind xyloglucan); Xylalpha(1->6)Glcbeta(1->4)Xylalpha(1->6)Glcbeta(1->4)Xylalpha(1->6)Glcbeta(1->4)Glcbeta(1->4)Xylalpha(1->6)Glcbeta(1->4)Xylalpha(1->6)Glcbeta(1->4)Xylalpha(1->6)Glcbeta(1->4)Glcbeta + H2O -> ?; Xylalpha(1->6)Glcbeta(1->4)[Galbeta(1->2)Xylalpha(1->6)]Glcbeta(1->4)[Galbeta(1->2)Xylalpha(1->6)]Glcbeta(1->4)Glcbeta + H2O -> ?; xyloglucan + H2O -> xyloglucan oligosaccharides
Inhibitors (-): beta-1,4-cellobiosyloxazine (competitive inhibitor); beta-1,4-glucosyl-noeuromycin (competitive inhibitor)
KM: 0.029 mM for 2-chloro-4-nitrophenyl Glcbeta(1->4)Glcbeta(1->4)Glcbeta(1->4)Glcbeta (apparent value, at pH 6.0 and 30°C); 0.134 mM for Xylalpha(1->6)Glcbeta(1->4)Xylalpha(1->6)Glcbeta(1->4)Xylalpha(1->6)Glcbeta(1->4)Glcbeta(1->4)Xylalpha(1->6)Glcbeta(1->4)Xylalpha(1->6)Glcbeta(1->4)Xylalpha(1->6)Glcbeta(1->4)Glcbeta (apparent value, at pH 6.0 and 30°C); 0.361 mM for 2-chloro-4-nitrophenyl Glcbeta(1->4)Glcbeta(1->4)Glcbeta (apparent value, at pH 6.0 and 30°C); 0.998 mM for Xylalpha(1->6)Glcbeta(1->4)[Galbeta(1->2)Xylalpha(1->6)]Glcbeta(1->4)[Galbeta(1->2)Xylalpha(1->6)]Glcbeta(1->4)Glcbeta (apparent value, at pH 6.0 and 30°C)
kcat: 6.96 s-1 for Xylalpha(1->6)Glcbeta(1->4)[Galbeta(1->2)Xylalpha(1->6)]Glcbeta(1->4)[Galbeta(1->2)Xylalpha(1->6)]Glcbeta(1->4)Glcbeta (apparent value, at pH 6.0 and 30°C); 7.34 s-1 for 2-chloro-4-nitrophenyl Glcbeta(1->4)Glcbeta(1->4)Glcbeta (apparent value, at pH 6.0 and 30°C); 14.01 s-1 for Xylalpha(1->6)Glcbeta(1->4)Xylalpha(1->6)Glcbeta(1->4)Xylalpha(1->6)Glcbeta(1->4)Glcbeta(1->4)Xylalpha(1->6)Glcbeta(1->4)Xylalpha(1->6)Glcbeta(1->4)Xylalpha(1->6)Glcbeta(1->4)Glcbeta (apparent value, at pH 6.0 and 30°C); 15.93 s-1 for 2-chloro-4-nitrophenyl Glcbeta(1->4)Glcbeta(1->4)Glcbeta(1->4)Glcbeta (apparent value, at pH 6.0 and 30°C)
kcat/KM: 6.98 mM-1 s-1 for Xylalpha(1->6)Glcbeta(1->4)[Galbeta(1->2)Xylalpha(1->6)]Glcbeta(1->4)[Galbeta(1->2)Xylalpha(1->6)]Glcbeta(1->4)Glcbeta (apparent value, at pH 6.0 and 30°C); 20.33 mM-1 s-1 for 2-chloro-4-nitrophenyl Glcbeta(1->4)Glcbeta(1->4)Glcbeta (apparent value, at pH 6.0 and 30°C); 104.7 mM-1 s-1 for Xylalpha(1->6)Glcbeta(1->4)Xylalpha(1->6)Glcbeta(1->4)Xylalpha(1->6)Glcbeta(1->4)Glcbeta(1->4)Xylalpha(1->6)Glcbeta(1->4)Xylalpha(1->6)Glcbeta(1->4)Xylalpha(1->6)Glcbeta(1->4)Glcbeta (apparent value, at pH 6.0 and 30°C); 541.7 mM-1 s-1 for 2-chloro-4-nitrophenyl Glcbeta(1->4)Glcbeta(1->4)Glcbeta(1->4)Glcbeta (apparent value, at pH 6.0 and 30°C)
Variants: E358S (nucleophile mutant); K129A/R156Y (increased stability mutant)
pH optimum: 6 (for hydrolysis of tamarind xyloglucan)
Crystal structure: hanging drop vapor diffusion method, using 0.1 M bis-Tris, pH 6.5, 0.2 M Li2SO4, 25% (w/v) PEG 3350
Names used: endo-beta-1,4-(xylo)glucan hydrolase; XG44

Menon, V.; Prakash, G.; Rao, M. Enzymatic hydrolysis and ethanol production using xyloglucanase and Debaromyces hansenii from tamarind kernel powder: galactoxyloglucan predominant hemicellulose (2010), J. Biotechnol., 148, 233-239.
Organisms: Thermomonospora sp.
Substrates and products: galactoxyloglucan + H2O -> ?
Activators (+): the exogenous addition of beta-galactosidase to xyloglucanase improves the overall hydrolysis of galactoxyloglucan by 30%. The rate of hydrolysis of galactoxyloglucan with xyloglucanase is increased by 15-20% in the presence of Tween 80 and toluene or bovine serum albumin
Names used: TXy; xyloglucanase

Maris, A.; Kaewthai, N.; Ekloef, J.M.; Miller, J.G.; Brumer, H.; Fry, S.C.; Verbelen, J.P.; Vissenberg, K. Differences in enzymic properties of five recombinant xyloglucan endotransglucosylase/hydrolase (XTH) proteins of Arabidopsis thaliana (2011), J. Exp. Bot., 62, 261-271.
Organisms: no activity in Arabidopsis thaliana

Harada, T.; Torii, Y.; Morita, S.; Onodera, R.; Hara, Y.; Yokoyama, R.; Nishitani, K.; Satoh, S. Cloning, characterization, and expression of xyloglucan endotransglucosylase/hydrolase and expansin genes associated with petal growth and development during carnation flower opening (2011), J. Exp. Bot., 62, 815-823.
Organisms: Dianthus caryophyllus, Dianthus caryophyllus Light Pink Barbara
Protein: DcXTH3 (D7URZ0), DcXTH4 (D7URZ1), DcXTH2 (D7US89), XTH1 (Q1PCS6) (DcXTH3 (D7URZ0): isoform XTH3; cultivar Light Pink Barbara; DcXTH4 (D7URZ1): isoform XTH4; cultivar Light Pink Barbara; DcXTH2 (D7US89): isoform XTH2; cultivar Light Pink Barbara; XTH1 (Q1PCS6): isoform XTH1; cultivar Light Pink Barbara) [Dianthus caryophyllus]
Substrates and products: sulforhodamine-XLLG + H2O -> ? [Dianthus caryophyllus, Dianthus caryophyllus Light Pink Barbara]
Function: physiological function (isoform XTH2 is associated with petal growth and development during carnation flower opening) [Dianthus caryophyllus]; physiological function (isoform XTH3 is associated with petal growth and development during carnation flower opening) [Dianthus caryophyllus]
Source tissue: calyx [Dianthus caryophyllus]; flower [Dianthus caryophyllus]; leaf [Dianthus caryophyllus]; petal [Dianthus caryophyllus]; stem [Dianthus caryophyllus]; style [Dianthus caryophyllus]
Names used: XET [Dianthus caryophyllus]; XTH1 (isoform) [Dianthus caryophyllus]; XTH2 (isoform) [Dianthus caryophyllus]; XTH3 (isoform) [Dianthus caryophyllus]; XTH4 (isoform) [Dianthus caryophyllus]; xyloglucan endotransglucosylase/hydrolase [Dianthus caryophyllus]

Choi, J.Y.; Seo, Y.S.; Kim, S.J.; Kim, W.T.; Shin, J.S. Constitutive expression of CaXTH3, a hot pepper xyloglucan endotransglucosylase/hydrolase, enhanced tolerance to salt and drought stresses without phenotypic defects in tomato plants (Solanum lycopersicum cv. Dotaerang) (2011), Plant Cell Rep., 30, 867-877.
Organisms: Capsicum annuum
Function: physiological function (XTH3 transgenic tomato plants exhibit a markedly increased tolerance to salt and drought stresses. Transgenic tomato plants exposed to a salt stress of 100 mM NaCl retain the chlorophyll in their leaves and shows normal root elongation. They also remain green and unwithered following exposure to 2 weeks of dehydration. Despite this increased stress tolerance, the transgenic tomato plants show no detectable phenotype defects)
Cloning: expressed in Solanum lycopersicum cultivar Dotaerang
Names used: XTH3 (isoform); xyloglucan endotransglucosylase/hydrolase 3

Ichinose, H.; Araki, Y.; Michikawa, M.; Harazono, K.; Yaoi, K.; Karita, S.; Kaneko, S. Characterization of an endo-processive-type xyloglucanase having a beta-1,4-glucan-binding module and an endo-type xyloglucanase from Streptomyces avermitilis (2012), Appl. Environ. Microbiol., 78, 7939-7945.
Organisms: Streptomyces avermitilis, Streptomyces avermitilis DSM 46492, Streptomyces avermitilis NBRC 14893
Protein: SAVERM_2574 (Q82K30), celA3 (Q82M04) (SAVERM_2574 (Q82K30): gene sav_2574; celA3 (Q82M04): gene sav_1856) [Streptomyces avermitilis]; SAVERM_2574 (Q82K30) (gene sav_2574) [Streptomyces avermitilis DSM 46492]; celA3 (Q82M04) (gene sav_1856) [Streptomyces avermitilis NBRC 14893]
Substrates and products: enzyme SaGH74A is endo-processive, hydrolysis pattern and mode of action, overview. The C-terminus of enzyme SaGH74A, which is annotated as a carbohydrate-binding module family 2 (CBM2), binds to beta-1,4-linked glucan-containing soluble polysaccharides such as hydroxyethyl cellulose, barley glucan, and xyloglucan, affinities, overview. No activity for Avicel (crystalline cellulose), Celish (microfibers), carboxymethyl cellulose (beta-1,4-glucan), barley beta-glycan (beta-1,3-beta-1,4-glucan), and lichenan (beta-1,3-beta-1,4-glucan) [Streptomyces avermitilis, Streptomyces avermitilis NBRC 14893]; enzyme SaGH74B is a typical endo-enzyme, hydrolysis pattern and mode of action, overview. No activity for Avicel (crystalline cellulose), Celish (microfibers), carboxymethyl cellulose (beta-1,4-glucan), barley beta-glycan (beta-1,3-beta-1,4-glucan), and lichenan (beta-1,3-beta-1,4-glucan) [Streptomyces avermitilis, Streptomyces avermitilis DSM 46492]; tamarind xyloglucan + H2O -> ? [Streptomyces avermitilis, Streptomyces avermitilis NBRC 14893, Streptomyces avermitilis DSM 46492]
Function: evolution (the enzyme belongs to the glycoside hydrolase family 74, GH74) [Streptomyces avermitilis]
Localisation: extracellular [Streptomyces avermitilis]
Subunits: x * 78000, recombinant enzyme, SDS.PAGE [Streptomyces avermitilis]; x * 92000, recombinant enzyme, SDS-PAGE [Streptomyces avermitilis]
Molecular weight: 78000 Da (x * 78000, recombinant enzyme, SDS.PAGE) [Streptomyces avermitilis]; 92000 Da (x * 92000, recombinant enzyme, SDS-PAGE) [Streptomyces avermitilis]
pH optimum: 5.5 (recombinant enzyme) [Streptomyces avermitilis]; 6 (recombinant enzyme) [Streptomyces avermitilis]
pH range: 3.5-9.5 (activity range, profile overview) [Streptomyces avermitilis]; 4-7 (activity range, profile overview) [Streptomyces avermitilis]
Temperature optimum: 55 °C (recombinant enzyme) [Streptomyces avermitilis]; 60 °C (recombinant enzyme) [Streptomyces avermitilis]
Temperature range: 30-60 °C (activity range, rapid loss of activity above 60°C, profile overview) [Streptomyces avermitilis]; 30-75 °C (activity range, profile overview) [Streptomyces avermitilis]
pH stability: 4.5-9 (purified recombinant enzyme, stable at) [Streptomyces avermitilis]; 6-6.5 (purified recombinant enzyme, stable at) [Streptomyces avermitilis]
Thermal stability: 10-50 °C (purified recombinant enzyme, stable at, rapid loss of activity above 50°C, profile overview) [Streptomyces avermitilis]; 30 °C (purified recombinant enzyme, stable up to) [Streptomyces avermitilis]; 40 °C (purified recombinant enzyme, inactivation) [Streptomyces avermitilis]
Cloning: gene sav_1856, DNA and amino acid sequence determination and analysis [Streptomyces avermitilis]; gene sav_2574, DNA and amino acid sequence determination and analysis [Streptomyces avermitilis]
Names used: SaGH74A [Streptomyces avermitilis]; SaGH74B [Streptomyces avermitilis]; xyloglucanase [Streptomyces avermitilis]

Feng, T.; Yan, K.P.; Mikkelsen, M.D.; Meyer, A.S.; Schols, H.A.; Westereng, B.; Mikkelsen, J.D. Characterisation of a novel endo-xyloglucanase (XcXGHA) from Xanthomonas that accommodates a xylosyl-substituted glucose at subsite -1 (2014), Appl. Microbiol. Biotechnol., 98, 9667-9679.
Organisms: Xanthomonas citri, Xanthomonas citri LMG 941
Protein: H8F9Y0 (pv. mangiferaeindicae) [Xanthomonas citri, Xanthomonas citri LMG 941]
Substrates and products: cleavage pattern of xyloglucan, overview [Xanthomonas citri, Xanthomonas citri LMG 941]; tamarind seed xyloglucan + H2O -> alpha-D-Xyl-(1->6)-beta-D-Glc-[alpha-D-Xyl-(1->6)]-beta-D-Glc-(1->4)-[alpha-D-Xyl-(1->6)]-beta-D-Glc-(1->4)-beta-D-Glc + alpha-D-Xyl-(1->6)-beta-D-Glc (1->4)-[beta-D-Gal-(1->2)-alpha-D-Xyl-(1->6)]-beta-D-Glc-[alpha-D-Xyl-(1->6)]-beta-D-Glc-beta-(1->4)-D-Glc + alpha-D-Xyl-(1->6)-beta-D-Glc-alpha-D-Xyl-(1->6)-beta-D-Glc-L-beta-(1->4)-D-Glc + alpha-D-Xyl-(1->6)-beta-D-Glc-(1->4)-[beta-D-Gal-(1->2)-alpha-D-Xyl-(1->6)]-beta-D-Glc-(1->4)-[beta-D-Gal-(1->2)-alpha-D-Xyl-(1->6)]-beta-D-Glc-beta-(1->4)-D-Glc [Xanthomonas citri, Xanthomonas citri LMG 941]
KM: Michaelis-Menten enzyme kinetics [Xanthomonas citri]
Function: three-dimensional structure modelling, overview [Xanthomonas citri]
Localisation: cell wall [Xanthomonas citri]
pH optimum: 7 (assay at) [Xanthomonas citri]
Temperature optimum: 40 °C (assay at) [Xanthomonas citri]
Cloning: DNA and amino acid sequence determination and analysis, sequence comparison, recombinant expression in Escherichia coli [Xanthomonas citri]
Names used: XcXGHA [Xanthomonas citri]; xyloglucan-specific endo-1,4beta-glucanase [Xanthomonas citri]

Damasio, A.R.; Ribeiro, L.F.; Ribeiro, L.F.; Furtado, G.P.; Segato, F.; Almeida, F.B.; Crivellari, A.C.; Buckeridge, M.S.; Souza, T.A.; Murakami, M.T.; Ward, R.J.; Prade, R.A.; Polizeli, M.L. Functional characterization and oligomerization of a recombinant xyloglucan-specific endo-beta-1,4-glucanase (GH12) from Aspergillus niveus (2012), Biochim. Biophys. Acta, 1824, 461-467.
Organisms: Aspergillus niveus, Aspergillus niveus A773
Protein: gene xegA [Aspergillus niveus, Aspergillus niveus A773]
Substrates and products: tamarind xyloglucan + H2O -> ? [Aspergillus niveus, Aspergillus niveus A773]
KM: kinetics with tamarind xyloglucan [Aspergillus niveus]
Function: evolution (the enzyme belongs to the glucohydrolase family 12, GH12) [Aspergillus niveus]; structure homology modelling using Aspergillus niger endoglucanase structure, PDB ID 1KS5 [Aspergillus niveus]
Localisation: cell wall [Aspergillus niveus]
Source tissue: mycelium [Aspergillus niveus]
Subunits: monomer or dimer (x * 23500, about, sequence calculation, the enzyme is a predominantly a monomer at 60°C and is more active in its monomeric state) [Aspergillus niveus]
Molecular weight: 23500 Da (x * 23500, about, sequence calculation, the enzyme is a predominantly a monomer at 60°C and is more active in its monomeric state) [Aspergillus niveus]
pH optimum: 6 [Aspergillus niveus]
pH range: 4-7.5 (activity range) [Aspergillus niveus]
Temperature optimum: 60 °C [Aspergillus niveus]
Temperature range: 20-80 °C (activity range) [Aspergillus niveus]
pI: 4.38 (sequence calculation) [Aspergillus niveus]
Thermal stability: 60 °C (thermal unfolding studies displays two transitions with mid-point temperatures of 51.3°C and 81.3°C respectively, and dynamic light scattering studies indicate that the first transition involves a change in oligomeric state from a dimeric to a monomeric form) [Aspergillus niveus]
Cloning: by gel filtration [Aspergillus niveus]
Names used: GH12 xyloglucanase [Aspergillus niveus]; XegA [Aspergillus niveus]; xyloglucan-specific beta-(1,4)-glucanase [Aspergillus niveus]

Matsuzawa, T.; Saito, Y.; Yaoi, K. Key amino acid residues for the endo-processive activity of GH74 xyloglucanase (2014), FEBS Lett., 588, 1731-1738.
Organisms: Paenibacillus sp., Paenibacillus sp. KM21
Protein: xeg74 (Q3MUH7) [Paenibacillus sp., Paenibacillus sp. KM21]
Substrates and products: analysis of xyloglucan digestion products by gel-filtration chromatography. Modelling of endo-dissociative- and endo-processive-type xyloglucanase structures, overview [Paenibacillus sp., Paenibacillus sp. KM21]; tamarind seed xyloglucan + H2O -> alpha-D-Xyl-(1->6)-beta-D-Glc-(1->4)-[alpha-D-Xyl-(1->6)]-beta-D-Glc-(1->4)-[alpha-D-Xyl-(1->6)]-beta-D-Glc-(1->4)-beta-D-Glc + alpha-D-Xyl-(1->6)-beta-D-Glc-(1->4)-[beta-D-Gal-(1->2)-alpha-D-Xyl-(1->6)]-beta-D-Glc-(1->4)-[alpha-D-Xyl-(1->6)]-beta-D-Glc-(1->4)-beta-D-Glc + alpha-D-Xyl-(1->6)-beta-D-Glc-(1->4)-[alpha-D-Xyl-(1->6)]-beta-D-Glc-(1->4)-beta-D-Glc + alpha-D-Xyl-(1->6)-beta-D-Glc-(1->4)-[beta-D-Gal-(1->2)-alpha-D-Xyl-(1->6)]-beta-D-Glc-(1->4)-[beta-D-Gal-(1->2)-alpha-D-Xyl-(1->6)]-beta-D-Glc-(1->4)-beta-D-Glc [Paenibacillus sp., Paenibacillus sp. KM21]
KM: kinetics with one unit defined as the amount of enzyme that released 0.001 mmol of glucose equivalents as reducing sugars from xyloglucan per minute [Paenibacillus sp.]
kcat: 49.2 s-1 for tamarind seed xyloglucan (pH 6.0, 45°C, recombinant wild-type enzyme catalytic domain) [Paenibacillus sp.]; 54.3 s-1 for tamarind seed xyloglucan (pH 6.0, 45°C, recombinant mutant W61A enzyme catalytic domain) [Paenibacillus sp.]; 64.3 s-1 for tamarind seed xyloglucan (pH 6.0, 45°C, recombinant mutant W64A enzyme catalytic domain) [Paenibacillus sp.]; 65.8 s-1 for tamarind seed xyloglucan (pH 6.0, 45°C, recombinant mutant W319A enzyme catalytic domain) [Paenibacillus sp.]; 72 s-1 for tamarind seed xyloglucan (pH 6.0, 45°C, recombinant mutant w318A enzyme catalytic domain) [Paenibacillus sp.]
Function: key amino acid residues for the endo-processive activity of GH74 xyloglucanase, an endo-processive xyloglucanase, are W318 and W319, found in the positive subsites. They are essential for processive degradation and are responsible for maintaining binding interactions with xyloglucan polysaccharide through a stacking effect, three-dimensional homology modelling, overview. The enzyme has four characteristic tryptophan residues (W61, W64, W318, and W319) around the active site cleft. Although W61 and W64 are dispensable for endo-processive xyloglucanase activity, these residues contribute slightly to endo-processive activity and/or substrate recognition [Paenibacillus sp.]
Variants: selective replacement of the positive subsite residues with alanine mutations reduces the degree of processive activity and resulted in the more endo-dissociative-activity [Paenibacillus sp.]; W318A (site-directed mutagenesis, the mutant shows reduced activity compared to the wild-type enzyme) [Paenibacillus sp.]; W319A (site-directed mutagenesis, the mutant shows reduced activity compared to the wild-type enzyme) [Paenibacillus sp.]; W61A (site-directed mutagenesis, the mutant shows similar activity as the wild-type enzyme) [Paenibacillus sp.]; W64A (site-directed mutagenesis, the mutant shows similar activity as the wild-type enzyme) [Paenibacillus sp.]
pH optimum: 6 (assay at) [Paenibacillus sp.]
Temperature optimum: 45 °C (assay at) [Paenibacillus sp.]
pH stability: 4-9 (purified enzyme, stable at) [Paenibacillus sp.]
Thermal stability: 50 °C (purified enzyme, stable up to) [Paenibacillus sp.]
Cloning: expression of C-terminally His6-tagged wild-type and mutant enzymes in Escherichia coli strain BL21-CodonPlus (DE3) RP [Paenibacillus sp.]
Purification: recombinant His6-tagged wild-type and mutant enzymes from Escherichia coli strain BL21-CodonPlus (DE3) RP by nickel affinity chromatography and gel filtration [Paenibacillus sp.]
Names used: XEG74 [Paenibacillus sp.]; xyloglucanase [Paenibacillus sp.]

Yoshizawa, T.; Shimizu, T.; Hirano, H.; Sato, M.; Hashimoto, H. Structural basis for inhibition of xyloglucan-specific endo-beta-1,4-glucanase (XEG) by XEG-protein inhibitor (2012), J. Biol. Chem., 287, 18710-18716.
Organisms: Daucus carota
Protein: EDGP1 (Q05929)
Substrates and products: tamarind seed xyloglucan + H2O -> ?
Inhibitors (-): extracellular dermal glycoprotein (a glycoside hydrolase inhibitor protein inhibitor of the enzyme, it closely mimics the XEG-xyloglucan interaction)
Function: evolution (the enzyme is a member of GH family 12, GH12); physiological function (xyloglucan is a major component of the cell wall in most plants, and xyloglucan-specific endo-beta-1,4-glucanase digests the polysaccharide chains of plant cell walls. To protect the cell wall from these enzymes, plants secrete glycoside hydrolase inhibitor proteins)
Variants: W13A (site-directed mutagenesis, the mutant shows highly reduced activity compared to the wild-type enzyme); W13A/W28A (site-directed mutagenesis, the mutant shows highly reduced activity compared to the wild-type enzyme); W28A (site-directed mutagenesis, the mutant shows highly reduced activity compared to the wild-type enzyme); Y24A (site-directed mutagenesis, the mutant shows highly reduced activity compared to the wild-type enzyme)
pH optimum: 4.6 (assay at)
Temperature optimum: 22 °C (assay at room temperature)
Crystal structure: purified enzyme free or in complex with substrate xyloglucan or inhibitor extracellular dermal glycoprotein, hanging drop vapor diffusion method, from 0.1 M sodium acetate, pH 5.5, and 1.5 M ammonium sulfate, or 0.1 M sodium acetate, pH 4.6, 25% PEG 3000, and 5 mg/ml digested xyloglucan, 20°C, X-ray diffraction structure determination and analysis at 0.95-2.70 A resolution
Cloning: expression of GST-tagged enzyme in Escherichia coli BL21
Purification: recombinant GST-tagged enzyme from Escherichia coli BL21 by glutathione affinity chromatography and gel filtration
Names used: XEG; xyloglucanase

Menon, V.; Rao, M. Mechanistic insights into the inhibition of endo-beta 1,4 xyloglucan hydrolase by a classical aspartic protease inhibitor (2013), J. Fluoresc., 23, 311-321.
Organisms: Thermomonospora sp.
Inhibitors (-): pepstatin A (a specific inhibitor towards aspartic proteases, inactivates the enzyme, reversible, competitive, two-step inhibition mechanism)
Ki: 125 mM for pepstatin A (pH 7.0, 50°C)
IC50: 0.0035 mM for pepstatin A (pH 7.0, 50°C)
KM: Michaelis-Menten kinetics, kinetic analysis, overview
Localisation: extracellular
pH optimum: 7 (assay at)
Temperature optimum: 50 °C (assay at)
Purification: native extracellular enzyme from culture filtrate by ammonium sulfate fractionation, anion exchange chromatography, and gel filtration
Names used: endo-beta 1,4 xyloglucan hydrolase

Habrylo, O.; Forster, A.; Jeltsch, J.M.; Phalip, V. The characterisation of xyloglucanase inhibitors from Humulus lupulus (2013), Phytochemistry, 90, 70-77.
Organisms: Aspergillus aculeatus
Inhibitors (-): Humulus lupulus xyloglucan-specific endoglucanase inhibitor proteins (XEGIPs, the inhibitor proteins act specifically against the members of fungal glycoside hydrolase family 12, three homologues: HlXEGIP1 causes 85% inhibition at 0.03 mg, HlXEGIP2 95%, but HlXEGIP3 is inactive. Physiological function and enzyme interaction of the xyloglucan-specific endoglucanase inhibitor proteins, cloning and phylogenetic as well as expression analysis in hop, overview)
Function: evolution (the enzyme belongs to the glycoside hydrolase family 12, GH12)

Kaewthai, N.; Gendre, D.; Ekloef, J.M.; Ibatullin, F.M.; Ezcurra, I.; Bhalerao, R.P.; Brumer, H. Group III-A XTH genes of Arabidopsis encode predominant xyloglucan endohydrolases that are dispensable for normal growth (2013), Plant Physiol., 161, 440-454.
Organisms: Arabidopsis thaliana, Arabidopsis thaliana Col-0
Protein: XTH31 (P93046), XTH32 (Q9SJL9) (XTH31 (P93046): gene XTH31; XTH32 (Q9SJL9): gene XTH32) [Arabidopsis thaliana, Arabidopsis thaliana Col-0]
Function: malfunction (the enzyme hydrolytic activity is essentially completely eliminated in AtXTH31/AtXTH32 double knockout lines. Despite the elimination of enzyme hydrolase activity in initiating root hairs in the xth31/xth32 mutant, root hair initiation nonetheless appears to be grossly unaffected) [Arabidopsis thaliana]; physiological function (xyloglucan endohydrolysis is a latent activity in the root cell wall remaining from the period of cell elongation (where, in particular, AtXTH31 transcript levels are high), which is not strictly essential for root hair initiation) [Arabidopsis thaliana]
Localisation: cell wall [Arabidopsis thaliana]
Source tissue: cotyledon [Arabidopsis thaliana]; hypocotyl [Arabidopsis thaliana]; no expression in root hair zone [Arabidopsis thaliana]; root [Arabidopsis thaliana]
Variants: contruction of XTH31 single and double knockout lines with gene XTH32, the enzyme hydrolytic activity is essentially completely eliminated in AtXTH31/AtXTH32 double knockout lines [Arabidopsis thaliana]
Cloning: gene XTH31, phylogenetic analysis, Arabidopsis thaliana contains 33 phylogenetically diverse xyloglucan endo-transglycosylase/hydrolase (XTH) gene products, two of which, genes AtXTH31 and AtXTH32, are predominant xyloglucan endohydrolases due to clustering into group III-A, DNA and amino acid sequence determination and analysis [Arabidopsis thaliana]; gene XTH32, phylogenetic analysis, Arabidopsis thaliana contains 33 phylogenetically diverse xyloglucan endo-transglycosylase/hydrolase (XTH) gene products, two of which, genes AtXTH31 and AtXTH32, are predominant xyloglucan endohydrolases due to clustering into group III-A, DNA and amino acid sequence determination and analysis [Arabidopsis thaliana]
Names used: AtXTH31 [Arabidopsis thaliana]; AtXTH32 [Arabidopsis thaliana]; XEH [Arabidopsis thaliana]; xyloglucan endotransglucosylase/hydrolase protein 31 [Arabidopsis thaliana]; xyloglucan endotransglucosylase/hydrolase protein 32 [Arabidopsis thaliana]

van den Brink, J.; van Muiswinkel, G.C.; Theelen, B.; Hinz, S.W.; de Vries, R.P. Efficient plant biomass degradation by thermophilic fungus Myceliophthora heterothallica (2013), Appl. Environ. Microbiol., 79, 1316-1324.
Organisms: Aspergillus niger, Thermothelomyces heterothallicus, Thermothelomyces heterothallicus CBS 202.75, Thermothelomyces heterothallicus CBS 663.74, Thermothelomyces thermophilus, Thermothelomyces thermophilus ATCC 424674, Trichoderma reesei
Substrates and products: xyloglucan + H2O -> ? [Aspergillus niger, Trichoderma reesei, Thermothelomyces heterothallicus, Thermothelomyces thermophilus, Thermothelomyces thermophilus ATCC 424674, Thermothelomyces heterothallicus CBS 202.75, Thermothelomyces heterothallicus CBS 663.74]
Specific activity: 0.01 µmol/min/mg (substrate: xyloglucan, pH 5.0, 70°C) [Aspergillus niger]; 0.02 µmol/min/mg (substrate: xyloglucan, pH 5.0, 50°C) [Aspergillus niger]; 0.1 µmol/min/mg (substrate: xyloglucan, pH 5.0, 50°C) [Thermothelomyces heterothallicus]; 0.2 µmol/min/mg (substrate: xyloglucan, pH 5.0, 70°C) [Thermothelomyces heterothallicus]; 0.5 µmol/min/mg (substrate: xyloglucan, pH 5.0, 50°C) [Thermothelomyces thermophilus]; 0.7 µmol/min/mg (substrate: xyloglucan, pH 5.0, 70°C) [Thermothelomyces thermophilus]; 0.75 µmol/min/mg (substrate: xyloglucan, pH 5.0, 70°C) [Trichoderma reesei]; 1.6 µmol/min/mg (substrate: xyloglucan, pH 5.0, 50°C) [Trichoderma reesei]
pH optimum: 5 (assay at) [Aspergillus niger, Trichoderma reesei, Thermothelomyces heterothallicus, Thermothelomyces thermophilus]
Temperature range: 50-70 °C (activity at 50°C is higher than activity at 50°C) [Aspergillus niger]; 50-70 °C (activity at 50°C is higher than activity at 70°C) [Thermothelomyces heterothallicus]; 50-70 °C (activity at 70°C is about 40% of higher compared to the activity at 50°C) [Thermothelomyces thermophilus]; 50-70 °C (activity at 70°C is about 50% of the activity at 50°C) [Trichoderma reesei]

Berezina, O.V.; Herlet, J.; Rykov, S.V.; Kornberger, P.; Zavyalov, A.; Kozlov, D.; Sakhibgaraeva, L.; Krestyanova, I.; Schwarz, W.H.; Zverlov, V.V.; Liebl, W.; Yarotsky, S.V. Thermostable multifunctional GH74 xyloglucanase from Myceliophthora thermophila high-level expression in Pichia pastoris and characterization of the recombinant protein (2017), Appl. Microbiol. Biotechnol., 101, 5653-5666 .
Organisms: Thermothelomyces thermophilus, Thermothelomyces thermophilus ATCC 42464, Thermothelomyces thermophilus VKPM F-244
Protein: MYCTH_116384 (G2QHR7) [Thermothelomyces thermophilus, Thermothelomyces thermophilus ATCC 42464, Thermothelomyces thermophilus VKPM F-244]
Substrates and products: alpha-D-Xyl-(1->6)-beta-D-Glc-(1->4)-[alpha-D-Xyl-(1->6)]-beta-D-Glc-(1->4)-[alpha-D-Xyl-(1->6)]-beta-D-Glc-(1->4)-D-Glc + H2O -> ? [Thermothelomyces thermophilus]; alpha-D-Xyl-(1->6)-beta-D-Glc-(1->4)-[alpha-D-Xyl-(1->6)]-beta-D-Glc-(1->4)-[beta-D-Gal-(1->2)-alpha-D-Xyl-(1->6)]-beta-D-Glc-(1->4)-D-Glc + H2O -> ? [Thermothelomyces thermophilus]; alpha-D-Xyl-(1->6)-beta-D-Glc-(1->4)-[beta-D-Gal-(1->2)-alpha-D-Xyl-(1->6)]-beta-D-Glc-(1->4)-[alpha-D-Xyl-(1->6)]-beta-D-Glc-(1->4)-D-Glc + H2O -> ? [Thermothelomyces thermophilus, Thermothelomyces thermophilus ATCC 42464, Thermothelomyces thermophilus VKPM F-244]; barley beta-glucan + H2O -> ? (4% activity compared to tamarind seed xyloglucan) [Thermothelomyces thermophilus, Thermothelomyces thermophilus ATCC 42464, Thermothelomyces thermophilus VKPM F-244]; carboxymethylcellulose + H2O -> ? (2% activity compared to tamarind seed xyloglucan) [Thermothelomyces thermophilus, Thermothelomyces thermophilus ATCC 42464, Thermothelomyces thermophilus VKPM F-244]; enzyme MtXgh74 shows an endoprocessive mode of action. Oligosaccharides XXXG, XXLG, and XLXG are completely hydrolyzed at the end of the reaction, whereas XLLG oligosaccharide is not hydrolyzed [Thermothelomyces thermophilus, Thermothelomyces thermophilus ATCC 42464, Thermothelomyces thermophilus VKPM F-244]; tamarind seed xyloglucan + H2O -> xylooligosaccharides (best substrate, enzyme MtXgh74 hydrolyzes various linkages within the xyloglucan building blocks XXXG, XXLG, and XLXG (except XLLG) producing diverse low molecular weight oligosaccharides) [Thermothelomyces thermophilus, Thermothelomyces thermophilus ATCC 42464, Thermothelomyces thermophilus VKPM F-244]
Metals and ions: no or poor effetcs by 5 mM of Ca2+, Mn2+, Mg2+, and Ba2+ [Thermothelomyces thermophilus]; Ni2+ (slight activation at 5 mM) [Thermothelomyces thermophilus]
Inhibitors (-): Al3+ (70% inhibition at 5 mM) [Thermothelomyces thermophilus]; Cd2+ (20% inhibition at 5 mM) [Thermothelomyces thermophilus]; Co2+ (10% inhibition at 5 mM) [Thermothelomyces thermophilus]; Cu2+ (30% inhibition at 5 mM) [Thermothelomyces thermophilus]; Fe2+ (30% inhibition at 5 mM) [Thermothelomyces thermophilus]; no or poor effects by 5 mM of EDTA [Thermothelomyces thermophilus]; NH4Cl (10% inhibition at 5 mM) [Thermothelomyces thermophilus]; Pb2+ (70% inhibition at 5 mM) [Thermothelomyces thermophilus]; Zn2+ (10% inhibition at 5 mM) [Thermothelomyces thermophilus]
Specific activity: 55 µmol/min/mg (crude extracellular recombinant enzyme, pH 6.0, 60°C with 0.5% soluble or 1% insoluble polysaccharide substrate) [Thermothelomyces thermophilus]; 80 µmol/min/mg (partially purified recombinant enzyme, pH 6.0, 60°C with 0.5% soluble or 1% insoluble polysaccharide substrate) [Thermothelomyces thermophilus]
Function: evolution (the enzyme belongs to the glycosyl hydrolase family 74, GH74. Myceliophthora thermophila strain VKPM F-244 produces two xyloglucan-degrading proteins with MWs of about 24 and 80 kDa. The 80 kDa protein is subjected to MALDI-TOF mass spectrometry peptide fingerprinting. Analysis of the data reveals maximal homology with the putative GH74 xyloglucanase from Myceliophthora thermophila ATCC 42464. The mtXgh74 gene encoding a GH74 xyloglucanase from strain VKPM F-244 is isolated using primers designed on the base of the MYCTH_116384 gene encoding AEO58927.1. The sequence of mtXgh74 is shown to be identical to MYCTH_116384) [Thermothelomyces thermophilus]; physiological function (a molecule of tamarind xyloglucan has a certain structural regularity: it is composed of 1,4-beta-D-glucotetraose units, where three glucosyl residues modified with a D-xylose via alpha-1,6-glycosidic bonds are followed by an unbranched glucosyl residue. The D-xyloses may be decorated with beta-1,2-D-galactosyl or to small amounts with alpha-1,2-L-arabinosyl residues. Degradation of xyloglucan requires a broad range of hydrolases with different activities and specificities, including extracellular Xgh74 endoxyloglucanase) [Thermothelomyces thermophilus]
Localisation: extracellular [Thermothelomyces thermophilus]
Post-translational modification: glycoprotein (the secreted enzyme contains one potential N-glycosylation site, deglycosylation with N-glycosidase Endo H) [Thermothelomyces thermophilus]
Subunits: x * 80000, recombinant glycosylated enzyme, SDS-PAGE, x * 77000, recombinant deglycosylated enzyme, SDS-PAGE [Thermothelomyces thermophilus]; MALDI-TOF mass spectrometry peptide fingerprinting, enzyme sequences comparisons [Thermothelomyces thermophilus]
pH optimum: 6.5 (recombinant enzyme) [Thermothelomyces thermophilus]
pH range: 3.5-10 (recombinant enzyme, activity range, prodile overview) [Thermothelomyces thermophilus]
Temperature optimum: 70-75 °C (recombinant enzyme) [Thermothelomyces thermophilus]
Temperature range: 40-85 °C (recombinant enzyme, activity range, prodile overview) [Thermothelomyces thermophilus]
pH stability: 5-8.5 (recombinant enzyme, over 50% activity remaining within this range) [Thermothelomyces thermophilus]
Thermal stability: 50 °C (recombinant enzyme, pH 6.0, 3 h, the enzyme retains 100% of its activity) [Thermothelomyces thermophilus]; 60 °C (recombinant enzyme, pH 6.0, half-life is 40 min) [Thermothelomyces thermophilus]
Cloning: codon-optimized gene MYCTH_116384, the sequence of mtXgh74 is shown to be identical to MYCTH_116384, formation of synthetic mt74syn gene, recombinant expression of highly glycosylated extracellular enzyme in Pichia pastoris strains GS115 and VKPM Y-4269, respectively, the enzyme is secreted [Thermothelomyces thermophilus]
Purification: partially recombinant extracellular enzyme from Pichia pastoris strains GS115 and recombinant enzyme expressed from mt74syn gene in Pichia pastoris strain VKPM Y-4269 by ethanol precipitation and dialysis [Thermothelomyces thermophilus]
Names used: endo-processive xyloglucanase [Thermothelomyces thermophilus]; GH74 xyloglucanase [Thermothelomyces thermophilus]; MtXgh74 [Thermothelomyces thermophilus]; MYCTH_116384 [Thermothelomyces thermophilus]; Xgl74A [Thermothelomyces thermophilus]